# 3-sulfinopropanoyl-CoA desulfinase
EC 3.13.1.4
Class: Hydrolases > Acting on carbon-sulfur bonds > Acting on carbon-sulfur bonds
Systematic name: 3-sulfinopropanoyl-CoA sulfinohydrolase
Also called: 3SP-CoA desulfinase; AcdDPN7; 3-sulfinopropionyl-CoA desulfinase

## Reaction
3-sulfinopropanoyl-CoA + H2O = propanoyl-CoA + sulfite

## Reactions in KEGG
3-Sulfinopropanoyl-CoA + H2O <=> Propanoyl-CoA + Sulfite (R10974)

## Substrates
3-sulfinopropanoyl-CoA; H2O

## Products
propanoyl-CoA; sulfite

## Comment
The enzyme from the beta-proteobacterium Advenella mimigardefordensis contains one non-covalently bound FAD per subunit.

## Orthologs
3-sulfinopropanoyl-CoA desulfinase (acdDPN7, K19966)

## History
EC 3.13.1.4 created 2014

## References
Schurmann M et al. A novel 3-sulfinopropionyl coenzyme A (3SP-CoA) desulfinase from Advenella mimigardefordensis strain DPN7T acting as a key enzyme during catabolism of 3,3'-dithiodipropionic acid is a member of the acyl-CoA dehydrogenase superfamily. J Bacteriol 195:1538-51 (2013) PMID:23354747
Schurmann M et al. Identification of 3-sulfinopropionyl coenzyme A (CoA) desulfinases within the Acyl-CoA dehydrogenase superfamily. J Bacteriol 196:882-93 (2014) PMID:24317404
